Participants:
- N(6)-hexadecanoyl-L-lysyl-[protein]: GENERIC:14175; reactive part N(6)-hexadecanoyl-L-lysine residue (CHEBI:138936)
- NAD(+) [NAD(1−)]: CHEBI:57540; formula C21H26N7O14P2, charge -1; SMILES NC(=O)c1ccc[n+]([C@@H]2O[C@H](COP(=O)([O-])OP(=O)([O-])OC[C@H]3O[C@@H](n4cnc5c(N)ncnc54)[C@H](O)[C@@H]3O)[C@@H](O)[C@H]2O)c1
- H2O [water]: CHEBI:15377; formula H2O, charge 0; SMILES O
- 2''-O-hexadecanoyl-ADP-D-ribose [2''-O-hexadecanoyl-ADP-D-ribose(2−)]: CHEBI:189673; formula C31H51N5O15P2, charge -2; SMILES CCCCCCCCCCCCCCCC(=O)O[C@H]1C(O)O[C@H](COP(=O)([O-])OP(=O)([O-])OC[C@H]2O[C@@H](n3cnc4c(N)ncnc43)[C@H](O)[C@@H]2O)[C@H]1O
- nicotinamide: CHEBI:17154; formula C6H6N2O, charge 0; SMILES NC(=O)c1cccnc1
- L-lysyl-[protein]: GENERIC:9752; reactive part L-lysine residue (CHEBI:29969)
Reaction SMILES (left to right): *N[C@@H](CCCCNC(=O)CCCCCCCCCCCCCCC)C(*)=O.NC(=O)C1=CC=C[N+]([C@@H]2O[C@H](COP(=O)([O-])OP(=O)([O-])OC[C@H]3O[C@@H](N4C=NC5=C4N=CN=C5N)[C@H](O)[C@@H]3O)[C@@H](O)[C@H]2O)=C1.[H]O[H]>>CCCCCCCCCCCCCCCC(=O)O[C@H]1C(O)O[C@H](COP(=O)([O-])OP(=O)([O-])OC[C@H]2O[C@@H](N3/C=N\C4=C(N)N=CN=C43)[C@H](O)[C@@H]2O)[C@H]1O.NC(=O)C1=CC=CN=C1.*N[C@@H](CCCC[NH3+])C(*)=O
Status: approved, chemically balanced.

Enzymes curated in Swiss-Prot (10 proteins, 7 organisms):
- Homo sapiens (Human): SIRT2, NAD-dependent protein deacetylase sirtuin-2 (Q8IXJ6; physiological direction left-to-right; experimental; PMID:29239724); SIRT6, NAD-dependent protein deacylase sirtuin-6 (Q8N6T7; physiological direction left-to-right; experimental; PMID:23552949, PMID:24052263, PMID:27322069)
- Castor canadensis (American beaver): SIRT6, NAD-dependent protein deacylase sirtuin-6 (A0A250YGJ5; physiological direction left-to-right; by similarity)
- Danio rerio (Zebrafish) (Brachydanio rerio): sirt2, NAD-dependent protein deacetylase sirtuin-2 (Q7ZVK3; physiological direction left-to-right; by similarity)
- Macaca fascicularis (Crab-eating macaque) (Cynomolgus monkey): SIRT6, NAD-dependent protein deacylase sirtuin-6 (A0A2K5TU92; physiological direction left-to-right; by similarity); SIRT2, NAD-dependent protein deacetylase sirtuin-2 (Q4R834; physiological direction left-to-right; by similarity)
- Mus musculus (Mouse): Sirt6, NAD-dependent protein deacylase sirtuin-6 (P59941; physiological direction left-to-right; by similarity); Sirt2, NAD-dependent protein deacetylase sirtuin-2 (Q8VDQ8; physiological direction left-to-right; by similarity)
- Pongo abelii (Sumatran orangutan) (Pongo pygmaeus abelii): SIRT2, NAD-dependent protein deacetylase sirtuin-2 (Q5RBF1; physiological direction left-to-right; by similarity)
- Rattus norvegicus (Rat): Sirt2, NAD-dependent protein deacetylase sirtuin-2 (Q5RJQ4; physiological direction left-to-right; by similarity)

Literature: PMID:23552949, PMID:24052263

These participants make up RHEA:70563: N(6)-hexadecanoyl-L-lysyl-[protein] + NAD(+) + H2O = 2''-O-hexadecanoyl-ADP-D-ribose + nicotinamide + L-lysyl-[protein]
Gene Ontology function: GO:0140774 NAD-dependent protein depalmitoylase activity
Specific form of: N(6)-acyl-L-lysyl-[protein] + NAD(+) + H2O = 2''-O-acyl-ADP-D-ribose + nicotinamide + L-lysyl-[protein] (RHEA:54172)
